# efm6

Organism: Schizosaccharomyces pombe
Source: Gene Ontology annotations (PomBase)

Targets (3):
- tef102 (SPAC23A1.10), translation elongation factor EF-1 alpha Ef1a-b: target of protein-lysine N-methyltransferase activity, orthology, PMID 26115316
- tef103 (SPBC839.15c), translation elongation factor EF-1 alpha Ef1a-c: target of protein-lysine N-methyltransferase activity, orthology, PMID 26115316
- tef101 (SPCC794.09c), translation elongation factor EF-1 alpha Ef1a-a: target of protein-lysine N-methyltransferase activity, orthology, PMID 26115316

Regulator gene: SPAC23C4.06c, methyltransferase
